One subsystem of iB21_1397, a genome-scale metabolic model of Escherichia coli BL21(DE3): 246 reactions and 24 genes (part 1 of 2).

- Acetol cytosol + H+ + NADH → (R)-Propane-1,2-diol + NAD+ in the cytosol. Aldose reductase (acetol), encoded by gldA. MetaNetX MNXR95790.
- Dodecanoyl-ACP (n-C12:0ACP) + H+ + Phosphate → Acyl carrier protein + Dodecanoly-phosphate (n-C12:0) in the cytosol. Acyl-(acyl carrier protein):phosphate acyltransferase (C12:0), encoded by acpP and plsX. MetaNetX MNXR95395.
- Dodecanoly-phosphate (n-C12:0) + Glycerol 3-phosphate → 1-dodecanoyl-sn-glycerol 3-phosphate + H+ + Phosphate in the cytosol. Acyl-phosphate:glycerol-3-phosphate acyltransferase (C12:0), encoded by ygiH. MetaNetX MNXR95869.
- 1-dodecanoyl-sn-glycerol 3-phosphate + Dodecanoyl-ACP (n-C12:0ACP) → Acyl carrier protein + 1,2-didodecanoyl-sn-glycerol 3-phosphate in the cytosol. 1-tetradecanoyl-sn-glycerol 3-phosphate O-acyltransferase (n-C12:0) (EC 2.3.1.51), encoded by plsC. MetaNetX MNXR95558.
- CTP + H+ + 1,2-didodecanoyl-sn-glycerol 3-phosphate → CDP-1,2-didodecanoylglycerol + Diphosphate in the cytosol. CDP-diacylglycerol synthetase (n-C12:0) (EC 2.7.7.41), encoded by cdsA. MetaNetX MNXR97154.
- CDP-1,2-didodecanoylglycerol + H2O → CMP + 2 H+ + 1,2-didodecanoyl-sn-glycerol 3-phosphate in the cytosol. CDP-Diacylglycerol pyrophostatase (n-C12:0) (EC 3.6.1.26), encoded by cdh. MetaNetX MNXR96500.
- H2O + 1,2-didodecanoyl-sn-glycerol 3-phosphate → 1,2-Diacyl-sn-glycerol (didodecanoyl, n-C12:0) + Phosphate in the cytosol. Phosphatidate phosphatase (n-C12:0), encoded by pgpB. MetaNetX MNXR102347.
- 1,2-Diacyl-sn-glycerol (didodecanoyl, n-C12:0) + ATP → ADP + H+ + 1,2-didodecanoyl-sn-glycerol 3-phosphate in the cytosol. Diacylglycerol kinase (n-C12:0), encoded by dgkA. MetaNetX MNXR97091.
- CDP-1,2-didodecanoylglycerol + Glycerol 3-phosphate → CMP + H+ + Phosphatidylglycerophosphate (didodecanoyl, n-C12:0) in the cytosol. Phosphatidylglycerol synthase (n-C12:0) (EC 2.7.8.5), encoded by pgsA. MetaNetX MNXR102589.
- H2O + Phosphatidylglycerophosphate (didodecanoyl, n-C12:0) → Phosphatidylglycerol (didodecanoyl, n-C12:0) + Phosphate in the cytosol. Phosphatidylglycerol phosphate phosphatase (n-C14:0) (EC 3.1.3.27), encoded by pgpB or pgpA. MetaNetX MNXR102560.
- 2-Acyl-sn-glycero-3-phosphoethanolamine (n-C12:0) + Phosphatidylglycerol (didodecanoyl, n-C12:0) → Acyl phosphatidylglycerol (n-C12:0) + Sn-Glycero-3-phosphoethanolamine in the cytosol. Lysophospholipase L2 (acyltransferase, 2-acyl-glycerophosphoethanolamine, n-C12:0), encoded by pldB. MetaNetX MNXR101169.
- Sn-Glycero-3-phosphoethanolamine + H2O → Ethanolamine + Glycerol 3-phosphate + H+ in the cytosol. Glycerophosphodiester phosphodiesterase (Glycerophosphoethanolamine) (EC 3.1.4.46, 3.1.4.2), encoded by ugpQ. Rhea 29320, 29322; KEGG R01470; MetaNetX MNXR100411.
- Glycerol 3-phosphate + Tetradecanoyl-phosphate (n-C14:0) → 1-tetradecanoyl-sn-glycerol 3-phosphate + H+ + Phosphate in the cytosol. Acyl-phosphate:glycerol-3-phosphate acyltransferase (C14:0), encoded by ygiH. MetaNetX MNXR95870.
- 1-tetradecanoyl-sn-glycerol 3-phosphate + Myristoyl-ACP (n-C14:0ACP) → Acyl carrier protein + 1,2-ditetradecanoyl-sn-glycerol 3-phosphate in the cytosol. 1-tetradecanoyl-sn-glycerol 3-phosphate O-acyltransferase (n-C14:0) (EC 2.3.1.51), encoded by plsC. MetaNetX MNXR95559.
- CTP + H+ + 1,2-ditetradecanoyl-sn-glycerol 3-phosphate → CDP-1,2-ditetradecanoylglycerol + Diphosphate in the cytosol. CDP-diacylglycerol synthetase (n-C14:0) (EC 2.7.7.41), encoded by cdsA. MetaNetX MNXR97155.
- CDP-1,2-ditetradecanoylglycerol + H2O → CMP + 2 H+ + 1,2-ditetradecanoyl-sn-glycerol 3-phosphate in the cytosol. CDP-Diacylglycerol pyrophostatase (n-C14:0) (EC 3.6.1.26), encoded by cdh. MetaNetX MNXR96501.
- H2O + 1,2-ditetradecanoyl-sn-glycerol 3-phosphate → 1,2-Diacyl-sn-glycerol (ditetradecanoyl, n-C14:0) + Phosphate in the cytosol. Phosphatidate phosphatase (n-C14:0), encoded by pgpB. MetaNetX MNXR102348.
- 1,2-Diacyl-sn-glycerol (ditetradecanoyl, n-C14:0) + ATP → ADP + H+ + 1,2-ditetradecanoyl-sn-glycerol 3-phosphate in the cytosol. Diacylglycerol kinase (n-C14:0), encoded by dgkA. MetaNetX MNXR97092.
- CDP-1,2-ditetradecanoylglycerol + Glycerol 3-phosphate → CMP + H+ + Phosphatidylglycerophosphate (ditetradecanoyl, n-C14:0) in the cytosol. Phosphatidylglycerol synthase (n-C14:0), encoded by pgsA. MetaNetX MNXR102590.
- H2O + Phosphatidylglycerophosphate (ditetradecanoyl, n-C14:0) → Phosphatidylglycerol (ditetradecanoyl, n-C14:0) + Phosphate in the cytosol. Phosphatidylglycerol phosphate phosphatase (n-C14:0), encoded by pgpB or pgpA. MetaNetX MNXR102561.
- 2-Acyl-sn-glycero-3-phosphoethanolamine (n-C14:0) + Phosphatidylglycerol (ditetradecanoyl, n-C14:0) → Acyl phosphatidylglycerol (n-C14:0) + Sn-Glycero-3-phosphoethanolamine in the cytosol. Lysophospholipase L2 (acyltransferase, 2-acyl-glycerophosphoethanolamine, n-C14:0), encoded by pldB. MetaNetX MNXR101170.
- 2-Acyl-sn-glycero-3-phosphoglycerol (n-C14:0) + Phosphatidylglycerol (ditetradecanoyl, n-C14:0) → Acyl phosphatidylglycerol (n-C14:0) + Glycerophosphoglycerol in the cytosol. Lysophospholipase L2 (acyltransferase, 2-acyl-glycerophosphoglycerol, n-C14:0), encoded by pldB. MetaNetX MNXR101177.
- Glycerophosphoglycerol + H2O → Glycerol 3-phosphate + Glycerol + H+ in the cytosol. Glycerophosphodiester phosphodiesterase (Glycerophosphoglycerol) (EC 3.1.4.46), encoded by ugpQ. MetaNetX MNXR100413.
- Glycerol 3-phosphate + Tetradecanoyl-phosphate (n-C14:1) → 1-tetradec-7-enoyl-sn-glycerol 3-phosphate + H+ + Phosphate in the cytosol. Acyl-phosphate:glycerol-3-phosphate acyltransferase (C14:1), encoded by ygiH. MetaNetX MNXR95871.
- 1-tetradec-7-enoyl-sn-glycerol 3-phosphate + Cis-tetradec-7-enoyl-[acyl-carrier protein] (n-C14:1) → Acyl carrier protein + 1,2-ditetradec-7-enoyl-sn-glycerol 3-phosphate in the cytosol. 1-tetradec-7-enoyl-sn-glycerol 3-phosphate O-acyltransferase (n-C14:1) (EC 2.3.1.51), encoded by plsC. MetaNetX MNXR95560.
- CTP + H+ + 1,2-ditetradec-7-enoyl-sn-glycerol 3-phosphate → CDP-1,2-ditetradec-7-enoylglycerol + Diphosphate in the cytosol. CDP-diacylglycerol synthetase (n-C14:1) (EC 2.7.7.41), encoded by cdsA. MetaNetX MNXR97156.
- CDP-1,2-ditetradec-7-enoylglycerol + H2O → CMP + 2 H+ + 1,2-ditetradec-7-enoyl-sn-glycerol 3-phosphate in the cytosol. CDP-Diacylglycerol pyrophostatase (n-C14:1) (EC 3.6.1.26), encoded by cdh. MetaNetX MNXR96502.
- H2O + 1,2-ditetradec-7-enoyl-sn-glycerol 3-phosphate → 1,2-Diacyl-sn-glycerol (ditetradec-7-enoyl, n-C14:1) + Phosphate in the cytosol. Phosphatidate phosphatase (n-C14:1), encoded by pgpB. MetaNetX MNXR102349.
- 1,2-Diacyl-sn-glycerol (ditetradec-7-enoyl, n-C14:1) + ATP → ADP + H+ + 1,2-ditetradec-7-enoyl-sn-glycerol 3-phosphate in the cytosol. Diacylglycerol kinase (n-C14:1), encoded by dgkA. MetaNetX MNXR97093.
- CDP-1,2-ditetradec-7-enoylglycerol + Glycerol 3-phosphate → CMP + H+ + Phosphatidylglycerophosphate (ditetradec-7-enoyl, n-C14:1) in the cytosol. Phosphatidylglycerol synthase (n-C14:1), encoded by pgsA. MetaNetX MNXR102591.
- H2O + Phosphatidylglycerophosphate (ditetradec-7-enoyl, n-C14:1) → Phosphatidylglycerol (ditetradec-7-enoyl, n-C14:1) + Phosphate in the cytosol. Phosphatidylglycerol phosphate phosphatase (n-C14:1), encoded by pgpB or pgpA. MetaNetX MNXR102562.
- 2-Acyl-sn-glycero-3-phosphoethanolamine (n-C14:1) + Phosphatidylglycerol (ditetradec-7-enoyl, n-C14:1) → Acyl phosphatidylglycerol (n-C14:1) + Sn-Glycero-3-phosphoethanolamine in the cytosol. Lysophospholipase L2 (acyltransferase, 2-acyl-glycerophosphoethanolamine, n-C14:1), encoded by pldB. MetaNetX MNXR101171.
- 2-Acyl-sn-glycero-3-phosphoglycerol (n-C14:1) + Phosphatidylglycerol (ditetradec-7-enoyl, n-C14:1) → Acyl phosphatidylglycerol (n-C14:1) + Glycerophosphoglycerol in the cytosol. Lysophospholipase L2 (acyltransferase, 2-acyl-glycerophosphoglycerol, n-C14:1), encoded by pldB. MetaNetX MNXR101178.
- CDP-1,2-ditetradec-7-enoylglycerol + L-Serine → CMP + H+ + Phosphatidylserine (ditetradec-7-enoyl, n-C14:1) in the cytosol. Phosphatidylserine syntase (n-C14:1), encoded by pssA. MetaNetX MNXR103268.
- H+ + Phosphatidylserine (ditetradec-7-enoyl, n-C14:1) → CO2 + Phosphatidylethanolamine (ditetradec-7-enoyl, n-C14:1) in the cytosol. Phosphatidylserine decarboxylase (n-C14:1), encoded by psd. MetaNetX MNXR103231.
- Glycerol 3-phosphate + Hexadecanoyl-phosphate (n-C16:0) → 1-hexadecanoyl-sn-glycerol 3-phosphate + H+ + Phosphate in the cytosol. Acyl-phosphate:glycerol-3-phosphate acyltransferase (C16:0), encoded by ygiH. MetaNetX MNXR95872.
- 1-hexadecanoyl-sn-glycerol 3-phosphate + Palmitoyl-ACP (n-C16:0ACP) → Acyl carrier protein + 1,2-dihexadecanoyl-sn-glycerol 3-phosphate in the cytosol. 1-hexadecanoyl-sn-glycerol 3-phosphate O-acyltransferase (n-C16:0) (EC 2.3.1.51), encoded by plsC. MetaNetX MNXR95561.
- CTP + H+ + 1,2-dihexadecanoyl-sn-glycerol 3-phosphate → CDP-1,2-dihexadecanoylglycerol + Diphosphate in the cytosol. CDP-diacylglycerol synthetase (n-C16:0) (EC 2.7.7.41), encoded by cdsA. MetaNetX MNXR97157.
- CDP-1,2-dihexadecanoylglycerol + H2O → CMP + 2 H+ + 1,2-dihexadecanoyl-sn-glycerol 3-phosphate in the cytosol. CDP-Diacylglycerol pyrophostatase (n-C16:0) (EC 3.6.1.26), encoded by cdh. MetaNetX MNXR96503.
- H2O + 1,2-dihexadecanoyl-sn-glycerol 3-phosphate → 1,2-Diacyl-sn-glycerol (dihexadecanoyl, n-C16:0) + Phosphate in the cytosol. Phosphatidate phosphatase (n-C16:0) (EC 3.1.3.4), encoded by pgpB. MetaNetX MNXR102350.
- 1,2-Diacyl-sn-glycerol (dihexadecanoyl, n-C16:0) + ATP → ADP + H+ + 1,2-dihexadecanoyl-sn-glycerol 3-phosphate in the cytosol. Diacylglycerol kinase (n-C16:0) (EC 2.7.1.107), encoded by dgkA. MetaNetX MNXR97094.
- CDP-1,2-dihexadecanoylglycerol + Glycerol 3-phosphate → CMP + H+ + Phosphatidylglycerophosphate (dihexadecanoyl, n-C16:0) in the cytosol. Phosphatidylglycerol synthase (n-C16:0) (EC 2.7.8.5), encoded by pgsA. MetaNetX MNXR102592.
- H2O + Phosphatidylglycerophosphate (dihexadecanoyl, n-C16:0) → Phosphatidylglycerol (dihexadecanoyl, n-C16:0) + Phosphate in the cytosol. Phosphatidylglycerol phosphate phosphatase (n-C16:0) (EC 3.1.3.27), encoded by pgpA or pgpB. MetaNetX MNXR102563.
- 2-Acyl-sn-glycero-3-phosphoethanolamine (n-C16:0) + Phosphatidylglycerol (dihexadecanoyl, n-C16:0) → Acyl phosphatidylglycerol (n-C16:0) + Sn-Glycero-3-phosphoethanolamine in the cytosol. Lysophospholipase L2 (acyltransferase, 2-acyl-glycerophosphoethanolamine, n-C16:0), encoded by pldB. MetaNetX MNXR101172.
- 2-Acyl-sn-glycero-3-phosphoglycerol (n-C16:0) + Phosphatidylglycerol (dihexadecanoyl, n-C16:0) → Acyl phosphatidylglycerol (n-C16:0) + Glycerophosphoglycerol in the cytosol. Lysophospholipase L2 (acyltransferase, 2-acyl-glycerophosphoglycerol, n-C16:0), encoded by pldB. MetaNetX MNXR101179.
- CDP-1,2-dihexadecanoylglycerol + L-Serine → CMP + H+ + Phosphatidylserine (dihexadecanoyl, n-C16:0) in the cytosol. Phosphatidylserine syntase (n-C16:0) (EC 2.7.8.8), encoded by pssA. MetaNetX MNXR103269.
- H+ + Phosphatidylserine (dihexadecanoyl, n-C16:0) → CO2 + Phosphatidylethanolamine (dihexadecanoyl, n-C16:0) in the cytosol. Phosphatidylserine decarboxylase (n-C16:0) (EC 4.1.1.65), encoded by psd. MetaNetX MNXR103232.
- Glycerol 3-phosphate + Hexadecanoyl-phosphate (n-C16:1) → 1-hexadec-9-enoyl-sn-glycerol 3-phosphate + H+ + Phosphate in the cytosol. Acyl-phosphate:glycerol-3-phosphate acyltransferase (C16:1), encoded by ygiH. MetaNetX MNXR95873.
- 1-hexadec-9-enoyl-sn-glycerol 3-phosphate + Cis-hexadec-9-enoyl-[acyl-carrier protein] (n-C16:1) → Acyl carrier protein + 1,2-dihexadec-9-enoyl-sn-glycerol 3-phosphate in the cytosol. 1-hexadec-7-enoyl-sn-glycerol 3-phosphate O-acyltransferase (n-C16:1) (EC 2.3.1.51), encoded by plsC. MetaNetX MNXR95564.
- CTP + H+ + 1,2-dihexadec-9-enoyl-sn-glycerol 3-phosphate → CDP-1,2-dihexadec-9-enoylglycerol + Diphosphate in the cytosol. CDP-diacylglycerol synthetase (n-C16:1) (EC 2.7.7.41), encoded by cdsA. MetaNetX MNXR97159.
- CDP-1,2-dihexadec-9-enoylglycerol + H2O → CMP + 2 H+ + 1,2-dihexadec-9-enoyl-sn-glycerol 3-phosphate in the cytosol. CDP-Diacylglycerol pyrophostatase (n-C16:1) (EC 3.6.1.26), encoded by cdh. MetaNetX MNXR96505.
- H2O + 1,2-dihexadec-9-enoyl-sn-glycerol 3-phosphate → 1,2-Diacyl-sn-glycerol (dihexadec-9-enoyl, n-C16:1) + Phosphate in the cytosol. Phosphatidate phosphatase (n-C16:1), encoded by pgpB. MetaNetX MNXR102353.
- 1,2-Diacyl-sn-glycerol (dihexadec-9-enoyl, n-C16:1) + ATP → ADP + H+ + 1,2-dihexadec-9-enoyl-sn-glycerol 3-phosphate in the cytosol. Diacylglycerol kinase (n-C16:1), encoded by dgkA. MetaNetX MNXR97097.
- CDP-1,2-dihexadec-9-enoylglycerol + Glycerol 3-phosphate → CMP + H+ + Phosphatidylglycerophosphate (dihexadec-9-enoyl, n-C16:1) in the cytosol. Phosphatidylglycerol synthase (n-C16:1) (EC 2.7.8.5), encoded by pgsA. MetaNetX MNXR102594.
- H2O + Phosphatidylglycerophosphate (dihexadec-9-enoyl, n-C16:1) → Phosphatidylglycerol (dihexadec-9-enoyl, n-C16:1) + Phosphate in the cytosol. Phosphatidylglycerol phosphate phosphatase (n-C16:1) (EC 3.1.3.27), encoded by pgpB or pgpA. MetaNetX MNXR102565.
- 2 S-Adenosyl-L-methionine + Phosphatidylglycerol (dihexadec-9-enoyl, n-C16:1) → 2 S-Adenosyl-L-homocysteine + Cyclopropane phosphatidylglycerol (dihexadec-9,10-cyclo-anoyl, n-C16:0 cyclo) + 2 H+ in the cytosol. Cyclopropane fatty acid synthase (Phosphatidylglycerol, n-C16:0) (EC 2.1.1.79), encoded by cfa. MetaNetX MNXR96653.
- 2-Acyl-sn-glycero-3-phosphoethanolamine (n-C16:1) + Phosphatidylglycerol (dihexadec-9-enoyl, n-C16:1) → Acyl phosphatidylglycerol (n-C16:1) + Sn-Glycero-3-phosphoethanolamine in the cytosol. Lysophospholipase L2 (acyltransferase, 2-acyl-glycerophosphoethanolamine, n-C16:1), encoded by pldB. MetaNetX MNXR101173.
- 2-Acyl-sn-glycero-3-phosphoglycerol (n-C16:1) + Phosphatidylglycerol (dihexadec-9-enoyl, n-C16:1) → Acyl phosphatidylglycerol (n-C16:1) + Glycerophosphoglycerol in the cytosol. Lysophospholipase L2 (acyltransferase, 2-acyl-glycerophosphoglycerol, n-C16:1), encoded by pldB. MetaNetX MNXR101180.
- CDP-1,2-dihexadec-9-enoylglycerol + L-Serine → CMP + H+ + Phosphatidylserine (dihexadec-9-enoyl, n-C16:1) in the cytosol. Phosphatidylserine syntase (n-C16:1) (EC 2.7.8.8), encoded by pssA. MetaNetX MNXR103270.
- H+ + Phosphatidylserine (dihexadec-9-enoyl, n-C16:1) → CO2 + Phosphatidylethanolamine (dihexadec-9enoyl, n-C16:1) in the cytosol. Phosphatidylserine decarboxylase (n-C16:1) (EC 4.1.1.65), encoded by psd. MetaNetX MNXR103233.
- 2 S-Adenosyl-L-methionine + Phosphatidylethanolamine (dihexadec-9enoyl, n-C16:1) → 2 S-Adenosyl-L-homocysteine + Cyclopropane phosphatidylethanolamine (dihexadec-9,10-cyclo-anoyl, n-C16:0 cyclo) + 2 H+ in the cytosol. Cyclopropane fatty acid synthase (Phosphatidylethanolamine, n-C16:0) (EC 2.1.1.79), encoded by cfa. MetaNetX MNXR96652.
- Glycerol 3-phosphate + Octadecanoyl-phosphate (n-C18:0) → 1-octadecanoyl-sn-glycerol 3-phosphate + H+ + Phosphate in the cytosol. Acyl-phosphate:glycerol-3-phosphate acyltransferase (C18:0), encoded by ygiH. MetaNetX MNXR95874.
- 1-octadecanoyl-sn-glycerol 3-phosphate + Octadecanoyl-ACP (n-C18:0ACP) → Acyl carrier protein + 1,2-dioctadecanoyl-sn-glycerol 3-phosphate in the cytosol. 1-octadecanoyl-sn-glycerol 3-phosphate O-acyltransferase (n-C18:0) (EC 2.3.1.51), encoded by plsC. MetaNetX MNXR95565.
- CTP + H+ + 1,2-dioctadecanoyl-sn-glycerol 3-phosphate → CDP-1,2-dioctadecanoylglycerol + Diphosphate in the cytosol. CDP-diacylglycerol synthetase (n-C18:0) (EC 2.7.7.41), encoded by cdsA. MetaNetX MNXR97160.
- CDP-1,2-dioctadecanoylglycerol + H2O → CMP + 2 H+ + 1,2-dioctadecanoyl-sn-glycerol 3-phosphate in the cytosol. CDP-Diacylglycerol pyrophostatase (n-C18:0) (EC 3.6.1.26), encoded by cdh. MetaNetX MNXR96506.
- H2O + 1,2-dioctadecanoyl-sn-glycerol 3-phosphate → 1,2-Diacyl-sn-glycerol (dioctadecanoyl, n-C18:0) + Phosphate in the cytosol. Phosphatidate phosphatase (n-C18:0), encoded by pgpB. MetaNetX MNXR102354.
- 1,2-Diacyl-sn-glycerol (dioctadecanoyl, n-C18:0) + ATP → ADP + H+ + 1,2-dioctadecanoyl-sn-glycerol 3-phosphate in the cytosol. Diacylglycerol kinase (n-C18:0), encoded by dgkA. MetaNetX MNXR97098.
- CDP-1,2-dioctadecanoylglycerol + Glycerol 3-phosphate → CMP + H+ + Phosphatidylglycerophosphate (dioctadecanoyl, n-C18:0) in the cytosol. Phosphatidylglycerol synthase (n-C18:0) (EC 2.7.8.5), encoded by pgsA. MetaNetX MNXR102595.
- H2O + Phosphatidylglycerophosphate (dioctadecanoyl, n-C18:0) → Phosphatidylglycerol (dioctadecanoyl, n-C18:0) + Phosphate in the cytosol. Phosphatidylglycerol phosphate phosphatase (n-C18:0) (EC 3.1.3.27), encoded by pgpA or pgpB. MetaNetX MNXR102566.
- 2-Acyl-sn-glycero-3-phosphoethanolamine (n-C18:0) + Phosphatidylglycerol (dioctadecanoyl, n-C18:0) → Acyl phosphatidylglycerol (n-C18:0) + Sn-Glycero-3-phosphoethanolamine in the cytosol. Lysophospholipase L2 (acyltransferase, 2-acyl-glycerophosphoethanolamine, n-C18:0), encoded by pldB. MetaNetX MNXR101174.
- 2-Acyl-sn-glycero-3-phosphoglycerol (n-C18:0) + Phosphatidylglycerol (dioctadecanoyl, n-C18:0) → Acyl phosphatidylglycerol (n-C18:0) + Glycerophosphoglycerol in the cytosol. Lysophospholipase L2 (acyltransferase, 2-acyl-glycerophosphoglycerol, n-C18:0), encoded by pldB. MetaNetX MNXR101181.
- CDP-1,2-dioctadecanoylglycerol + L-Serine → CMP + H+ + Phosphatidylserine (dioctadecanoyl, n-C18:0) in the cytosol. Phosphatidylserine syntase (n-C18:0) (EC 2.7.8.8), encoded by pssA. MetaNetX MNXR103271.
- H+ + Phosphatidylserine (dioctadecanoyl, n-C18:0) → CO2 + Phosphatidylethanolamine (dioctadecanoyl, n-C18:0) in the cytosol. Phosphatidylserine decarboxylase (n-C18:0) (EC 4.1.1.65), encoded by psd. MetaNetX MNXR103234.
- Glycerol 3-phosphate + Octadecanoyl-phosphate (n-C18:1) → 1-octadec-11-enoyl-sn-glycerol 3-phosphate + H+ + Phosphate in the cytosol. Acyl-phosphate:glycerol-3-phosphate acyltransferase (C18:1), encoded by ygiH. MetaNetX MNXR95875.
- 1-octadec-11-enoyl-sn-glycerol 3-phosphate + Cis-octadec-11-enoyl-[acyl-carrier protein] (n-C18:1) → Acyl carrier protein + 1,2-dioctadec-11-enoyl-sn-glycerol 3-phosphate in the cytosol. 1-octadec-7-enoyl-sn-glycerol 3-phosphate O-acyltransferase (n-C18:1) (EC 2.3.1.51), encoded by plsC. MetaNetX MNXR95567.
- CTP + H+ + 1,2-dioctadec-11-enoyl-sn-glycerol 3-phosphate → CDP-1,2-dioctadec-11-enoylglycerol + Diphosphate in the cytosol. CDP-diacylglycerol synthetase (n-C18:1) (EC 2.7.7.41), encoded by cdsA. MetaNetX MNXR97161.
- CDP-1,2-dioctadec-11-enoylglycerol + H2O → CMP + 2 H+ + 1,2-dioctadec-11-enoyl-sn-glycerol 3-phosphate in the cytosol. CDP-Diacylglycerol pyrophostatase (n-C18:1) (EC 3.6.1.26), encoded by cdh. MetaNetX MNXR96507.
- H2O + 1,2-dioctadec-11-enoyl-sn-glycerol 3-phosphate → 1,2-Diacyl-sn-glycerol (dioctadec-11-enoyl, n-C18:1) + Phosphate in the cytosol. Phosphatidate phosphatase (n-C18:1), encoded by pgpB. MetaNetX MNXR102356.
- 1,2-Diacyl-sn-glycerol (dioctadec-11-enoyl, n-C18:1) + ATP → ADP + H+ + 1,2-dioctadec-11-enoyl-sn-glycerol 3-phosphate in the cytosol. Diacylglycerol kinase (n-C18:1), encoded by dgkA. MetaNetX MNXR97100.
- CDP-1,2-dioctadec-11-enoylglycerol + Glycerol 3-phosphate → CMP + H+ + Phosphatidylglycerophosphate (dioctadec-11-enoyl, n-C18:1) in the cytosol. Phosphatidylglycerol synthase (n-C18:1) (EC 2.7.8.5), encoded by pgsA. MetaNetX MNXR102596.
- H2O + Phosphatidylglycerophosphate (dioctadec-11-enoyl, n-C18:1) → Phosphatidylglycerol (dioctadec-11-enoyl, n-C18:1) + Phosphate in the cytosol. Phosphatidylglycerol phosphate phosphatase (n-C18:1) (EC 3.1.3.27), encoded by pgpB or pgpA. MetaNetX MNXR102567.
- 2 S-Adenosyl-L-methionine + Phosphatidylglycerol (dioctadec-11-enoyl, n-C18:1) → 2 S-Adenosyl-L-homocysteine + Cyclopropane phosphatidylglycerol (dioctadec-11,12-cyclo-anoyl, n-C18:0 cyclo) + 2 H+ in the cytosol. Cyclopropane fatty acid synthase (Phosphatidylglycerol, n-C18:0) (EC 2.1.1.79), encoded by cfa. MetaNetX MNXR96655.
- 2-Acyl-sn-glycero-3-phosphoethanolamine (n-C18:1) + Phosphatidylglycerol (dioctadec-11-enoyl, n-C18:1) → Acyl phosphatidylglycerol (n-C18:1) + Sn-Glycero-3-phosphoethanolamine in the cytosol. Lysophospholipase L2 (acyltransferase, 2-acyl-glycerophosphoethanolamine, n-C18:1), encoded by pldB. MetaNetX MNXR101175.
- 2-Acyl-sn-glycero-3-phosphoglycerol (n-C18:1) + Phosphatidylglycerol (dioctadec-11-enoyl, n-C18:1) → Acyl phosphatidylglycerol (n-C18:1) + Glycerophosphoglycerol in the cytosol. Lysophospholipase L2 (acyltransferase, 2-acyl-glycerophosphoglycerol, n-C18:1), encoded by pldB. MetaNetX MNXR101182.
- CDP-1,2-dioctadec-11-enoylglycerol + L-Serine → CMP + H+ + Phosphatidylserine (dioctadec-11-enoyl, n-C18:1) in the cytosol. Phosphatidylserine syntase (n-C18:1) (EC 2.7.8.8), encoded by pssA. MetaNetX MNXR103272.
- H+ + Phosphatidylserine (dioctadec-11-enoyl, n-C18:1) → CO2 + Phosphatidylethanolamine (dioctadec-11-enoyl, n-C18:1) in the cytosol. Phosphatidylserine decarboxylase (n-C18:1) (EC 4.1.1.65), encoded by psd. MetaNetX MNXR103235.
- 2 S-Adenosyl-L-methionine + Phosphatidylethanolamine (dioctadec-11-enoyl, n-C18:1) → 2 S-Adenosyl-L-homocysteine + Cyclopropane phosphatidylethanolamine (dioctadec-11,12-cyclo-anoyl, n-C18:0 cyclo) + 2 H+ in the cytosol. Cyclopropane fatty acid synthase (Phosphatidylethanolamine, n-C18:0) (EC 2.1.1.79), encoded by cfa. MetaNetX MNXR96654.
- Dodecanoyl-ACP (n-C12:0ACP) + Glycerol 3-phosphate → 1-dodecanoyl-sn-glycerol 3-phosphate + Acyl carrier protein in the cytosol. Glycerol-3-phosphate acyltransferase (C12:0) (EC 2.3.1.15), encoded by acpP and plsB. MetaNetX MNXR99854.
- Glycerol 3-phosphate + Myristoyl-ACP (n-C14:0ACP) → 1-tetradecanoyl-sn-glycerol 3-phosphate + Acyl carrier protein in the cytosol. Glycerol-3-phosphate acyltransferase (C14:0) (EC 2.3.1.15), encoded by acpP and plsB. MetaNetX MNXR99855.
- Glycerol 3-phosphate + Cis-tetradec-7-enoyl-[acyl-carrier protein] (n-C14:1) → 1-tetradec-7-enoyl-sn-glycerol 3-phosphate + Acyl carrier protein in the cytosol. Glycerol-3-phosphate acyltransferase (C14:1) (EC 2.3.1.15), encoded by acpP and plsB. MetaNetX MNXR99856.
- Glycerol 3-phosphate + Palmitoyl-ACP (n-C16:0ACP) → 1-hexadecanoyl-sn-glycerol 3-phosphate + Acyl carrier protein in the cytosol. Glycerol-3-phosphate acyltransferase (C16:0) (EC 2.3.1.15), encoded by acpP and plsB. MetaNetX MNXR99857.
- Glycerol 3-phosphate + Cis-hexadec-9-enoyl-[acyl-carrier protein] (n-C16:1) → 1-hexadec-9-enoyl-sn-glycerol 3-phosphate + Acyl carrier protein in the cytosol. Glycerol-3-phosphate acyltransferase (C16:1) (EC 2.3.1.15), encoded by acpP and plsB. MetaNetX MNXR99859.
- Glycerol 3-phosphate + Octadecanoyl-ACP (n-C18:0ACP) → 1-octadecanoyl-sn-glycerol 3-phosphate + Acyl carrier protein in the cytosol. Glycerol-3-phosphate acyltransferase (C18:0) (EC 2.3.1.15), encoded by acpP and plsB. MetaNetX MNXR99860.
- Glycerol 3-phosphate + Cis-octadec-11-enoyl-[acyl-carrier protein] (n-C18:1) → 1-octadec-11-enoyl-sn-glycerol 3-phosphate + Acyl carrier protein in the cytosol. Glycerol-3-phosphate acyltransferase (C18:1) (EC 2.3.1.15), encoded by acpP and plsB. MetaNetX MNXR99862.
- CDP-1,2-ditetradecanoylglycerol + L-Serine → CMP + H+ + Phosphatidylserine (ditetradecanoyl, n-C14:0) in the cytosol. Phosphatidylserine syntase (n-C14:0), encoded by pssA. MetaNetX MNXR103267.
- H+ + Phosphatidylserine (ditetradecanoyl, n-C14:0) → CO2 + Phosphatidylethanolamine (ditetradecanoyl, n-C14:0) in the cytosol. Phosphatidylserine decarboxylase (n-C14:0), encoded by psd. MetaNetX MNXR103230.
- 2-Acyl-sn-glycero-3-phosphoglycerol (n-C12:0) + Phosphatidylglycerol (didodecanoyl, n-C12:0) → Acyl phosphatidylglycerol (n-C12:0) + Glycerophosphoglycerol in the cytosol. Lysophospholipase L2 (acyltransferase, 2-acyl-glycerophosphoglycerol, n-C12:0), encoded by pldB. MetaNetX MNXR101176.
- CDP-1,2-didodecanoylglycerol + L-Serine → CMP + H+ + Phosphatidylserine (didodecanoyl, n-C12:0) in the cytosol. Phosphatidylserine syntase (n-C12:0) (EC 2.7.8.8), encoded by pssA. MetaNetX MNXR103266.
- H+ + Phosphatidylserine (didodecanoyl, n-C12:0) → CO2 + Phosphatidylethanolamine (didodecanoyl, n-C12:0) in the cytosol. Phosphatidylserine decarboxylase (n-C12:0) (EC 4.1.1.65), encoded by psd. MetaNetX MNXR103229.
- Dodecanoly-phosphate (n-C12:0) + H2O → Dodecanoate (n-C12:0) + 2 H+ + Phosphate in the cytosol. Acylphosphatase (C12:0), encoded by yccX. MetaNetX MNXR95876.
- 2-Acyl-sn-glycero-3-phosphoethanolamine (n-C12:0) + ATP + Dodecanoate (n-C12:0) → AMP + Phosphatidylethanolamine (didodecanoyl, n-C12:0) + Diphosphate in the cytosol. 2-acyl-glycerophospho-ethanolamine acyltransferase (n-C12:0), encoded by aas. MetaNetX MNXR94757.
- 2-Acyl-sn-glycero-3-phosphoglycerol (n-C12:0) + ATP + Dodecanoate (n-C12:0) → AMP + Phosphatidylglycerol (didodecanoyl, n-C12:0) + Diphosphate in the cytosol. 2-acyl-glycerophospho-glycerol acyltransferase (n-C12:0), encoded by aas. MetaNetX MNXR94771.
- H+ + Myristoyl-ACP (n-C14:0ACP) + Phosphate → Acyl carrier protein + Tetradecanoyl-phosphate (n-C14:0) in the cytosol. Acyl-(acyl carrier protein):phosphate acyltransferase (C14:0), encoded by acpP and plsX. MetaNetX MNXR95396.
- H2O + Tetradecanoyl-phosphate (n-C14:0) → 2 H+ + Phosphate + Tetradecanoate (n-C14:0) in the cytosol. Acylphosphatase (C14:0), encoded by yccX. MetaNetX MNXR95877.
- 2-Acyl-sn-glycero-3-phosphoethanolamine (n-C14:0) + ATP + Tetradecanoate (n-C14:0) → AMP + Phosphatidylethanolamine (ditetradecanoyl, n-C14:0) + Diphosphate in the cytosol. 2-acyl-glycerophospho-ethanolamine acyltransferase (n-C14:0), encoded by aas. MetaNetX MNXR94758.
- 2-Acyl-sn-glycero-3-phosphoglycerol (n-C14:0) + ATP + Tetradecanoate (n-C14:0) → AMP + Phosphatidylglycerol (ditetradecanoyl, n-C14:0) + Diphosphate in the cytosol. 2-acyl-glycerophospho-glycerol acyltransferase (n-C14:0), encoded by aas. MetaNetX MNXR94772.
- H+ + Phosphate + Cis-tetradec-7-enoyl-[acyl-carrier protein] (n-C14:1) → Acyl carrier protein + Tetradecanoyl-phosphate (n-C14:1) in the cytosol. Acyl-(acyl carrier protein):phosphate acyltransferase (C14:1), encoded by acpP and plsX. MetaNetX MNXR95397.
- H2O + Tetradecanoyl-phosphate (n-C14:1) → 2 H+ + Phosphate + Tetradecenoate (n-C14:1) in the cytosol. Acylphosphatase (C14:1), encoded by yccX. MetaNetX MNXR95878.
- 2-Acyl-sn-glycero-3-phosphoethanolamine (n-C14:1) + ATP + Tetradecenoate (n-C14:1) → AMP + Phosphatidylethanolamine (ditetradec-7-enoyl, n-C14:1) + Diphosphate in the cytosol. 2-acyl-glycerophospho-ethanolamine acyltransferase (n-C14:1), encoded by aas. MetaNetX MNXR94759.
- 2-Acyl-sn-glycero-3-phosphoglycerol (n-C14:1) + ATP + Tetradecenoate (n-C14:1) → AMP + Phosphatidylglycerol (ditetradec-7-enoyl, n-C14:1) + Diphosphate in the cytosol. 2-acyl-glycerophospho-glycerol acyltransferase (n-C14:1), encoded by aas. MetaNetX MNXR94773.
- H+ + Palmitoyl-ACP (n-C16:0ACP) + Phosphate → Acyl carrier protein + Hexadecanoyl-phosphate (n-C16:0) in the cytosol. Acyl-(acyl carrier protein):phosphate acyltransferase (C16:0), encoded by acpP and plsX. MetaNetX MNXR95398.
- H2O + Hexadecanoyl-phosphate (n-C16:0) → 2 H+ + Hexadecanoate (n-C16:0) + Phosphate in the cytosol. Acylphosphatase (C16:0), encoded by yccX. MetaNetX MNXR95879.
- 2-Acyl-sn-glycero-3-phosphoethanolamine (n-C16:0) + ATP + Hexadecanoate (n-C16:0) → AMP + Phosphatidylethanolamine (dihexadecanoyl, n-C16:0) + Diphosphate in the cytosol. 2-acyl-glycerophospho-ethanolamine acyltransferase (n-C16:0) (EC 2.3.1.40), encoded by aas. MetaNetX MNXR94760.
- 2-Acyl-sn-glycero-3-phosphoglycerol (n-C16:0) + ATP + Hexadecanoate (n-C16:0) → AMP + Phosphatidylglycerol (dihexadecanoyl, n-C16:0) + Diphosphate in the cytosol. 2-acyl-glycerophospho-glycerol acyltransferase (n-C16:0), encoded by aas. MetaNetX MNXR94774.
- H+ + Cis-hexadec-9-enoyl-[acyl-carrier protein] (n-C16:1) + Phosphate → Acyl carrier protein + Hexadecanoyl-phosphate (n-C16:1) in the cytosol. Acyl-(acyl carrier protein):phosphate acyltransferase (C16:1), encoded by acpP and plsX. MetaNetX MNXR95399.
- H2O + Hexadecanoyl-phosphate (n-C16:1) → 2 H+ + Hexadecenoate (n-C16:1) + Phosphate in the cytosol. Acylphosphatase (C16:1), encoded by yccX. MetaNetX MNXR95880.
- 2-Acyl-sn-glycero-3-phosphoethanolamine (n-C16:1) + ATP + Hexadecenoate (n-C16:1) → AMP + Phosphatidylethanolamine (dihexadec-9enoyl, n-C16:1) + Diphosphate in the cytosol. 2-acyl-glycerophospho-ethanolamine acyltransferase (n-C16:1), encoded by aas. MetaNetX MNXR94761.
- 2-Acyl-sn-glycero-3-phosphoglycerol (n-C16:1) + ATP + Hexadecenoate (n-C16:1) → AMP + Phosphatidylglycerol (dihexadec-9-enoyl, n-C16:1) + Diphosphate in the cytosol. 2-acyl-glycerophospho-glycerol acyltransferase (n-C16:1), encoded by aas. MetaNetX MNXR94775.
- H+ + Octadecanoyl-ACP (n-C18:0ACP) + Phosphate → Acyl carrier protein + Octadecanoyl-phosphate (n-C18:0) in the cytosol. Acyl-(acyl carrier protein):phosphate acyltransferase (C18:0), encoded by acpP and plsX. MetaNetX MNXR95400.
- H2O + Octadecanoyl-phosphate (n-C18:0) → 2 H+ + Octadecanoate (n-C18:0) + Phosphate in the cytosol. Acylphosphatase (C18:0), encoded by yccX. MetaNetX MNXR95881.
- 2-Acyl-sn-glycero-3-phosphoethanolamine (n-C18:0) + ATP + Octadecanoate (n-C18:0) → AMP + Phosphatidylethanolamine (dioctadecanoyl, n-C18:0) + Diphosphate in the cytosol. 2-acyl-glycerophospho-ethanolamine acyltransferase (n-C18:0) (EC 2.3.1.40), encoded by aas. MetaNetX MNXR94762.
- 2-Acyl-sn-glycero-3-phosphoglycerol (n-C18:0) + ATP + Octadecanoate (n-C18:0) → AMP + Phosphatidylglycerol (dioctadecanoyl, n-C18:0) + Diphosphate in the cytosol. 2-acyl-glycerophospho-glycerol acyltransferase (n-C18:0), encoded by aas. MetaNetX MNXR94776.
- H+ + Cis-octadec-11-enoyl-[acyl-carrier protein] (n-C18:1) + Phosphate → Acyl carrier protein + Octadecanoyl-phosphate (n-C18:1) in the cytosol. Acyl-(acyl carrier protein):phosphate acyltransferase (C18:1), encoded by acpP and plsX. MetaNetX MNXR95401.
- H2O + Octadecanoyl-phosphate (n-C18:1) → 2 H+ + Octadecenoate (n-C18:1) + Phosphate in the cytosol. Acylphosphatase (C18:1), encoded by yccX. MetaNetX MNXR95882.
- 2-Acyl-sn-glycero-3-phosphoethanolamine (n-C18:1) + ATP + Octadecenoate (n-C18:1) → AMP + Phosphatidylethanolamine (dioctadec-11-enoyl, n-C18:1) + Diphosphate in the cytosol. 2-acyl-glycerophospho-ethanolamine acyltransferase (n-C18:1), encoded by aas. MetaNetX MNXR94763.

Subsystem: Glycerophospholipid Metabolism